Proposed DHA-mediated signaling pathway
Docosahexaenoic Acid Enhances Hepatic Serum Amyloid A Expression via Protein Kinase A-dependent Mechanism. Chen C. Tai, et al. J Biol Chem. 2009 Nov 20;284(47):32239-32247. PMC2781636, FIGURE 10

Schematic diagram of the proposed DHA-mediated signaling pathway. DHA elicits PKA activation by the elevation of intracellular cAMP levels. DHA up-regulates human SAA1 via increasing PKA activity to increase expression of C/EBPβ. DHA also inhibits SREBP-1c expression by PKA activation. The increased SAA1 and the decreased SREBP-1c expressions can lead to increased lipolysis and decreased lipogenesis, respectively, resulting in reduced lipid deposition.

Candidate Homo sapiens genes, from OCR of the figure and alias matching: PRKAR1B, SAA4, PRKACG, PRKAR2A, PRKAR1A, PRKACB, PRKACA, PRKAR2B, SAA2, EBP, SAA1
